Peptidyl-lysine modification to peptidyl-hypusine (Mouse)
Organism: Mus musculus
Type: Gene Ontology causal activity model
Gene products: Dhps, Dohh, Eif5a, Pcbp1, Pcbp2

Activities in causal order:
1. deoxyhypusine synthase activity, enabled by Dhps [PMID 8697449]
   NAD(1-) + spermidine(3+) + Eif5a => hydron + trimethylenediamine + NADH(2-) + Eif5a (made of deoxyhypusine(2+) residue, unnamed entity)
   occurs in: cytosol [PMID 3126083]
   part of: peptidyl-hypusine biosynthetic process [PMID 24196968]

2. iron chaperone activity, enabled by Pcbp1 [PMID 24843120]
   occurs in: cytosol [PMID 8697449]
   part of: protein maturation (output Dohh) [PMID 24843120]
   directly positively regulates (+) step 4 (Dohh deoxyhypusine monooxygenase activity) [PMID 24843120]

3. iron chaperone activity, enabled by Pcbp2 [PMID 24843120]
   occurs in: cytosol [PMID 24843120]
   part of: protein maturation (output Dohh) [PMID 24843120]
   directly positively regulates (+) step 4 (Dohh deoxyhypusine monooxygenase activity) [PMID 24843120]

4. deoxyhypusine monooxygenase activity, enabled by Dohh [PMID 24832488]
   hydron + dioxygen + NADH(2-) + Eif5a (made of deoxyhypusine(2+) residue, unnamed entity) => water + NAD(1-) + Eif5a (made of hypusine(2+) residue) [PMID 24832488]
   occurs in: cytosol [PMID 8601426]
   part of: peptidyl-hypusine biosynthetic process [PMID 24832488]